Pathway: S-adenosylmethioninamine biosynthesis
Organism: Methanococcus maripaludis (strain DSM 14266 / JCM 13030 / NBRC 101832 / S2 / LL)

Class: Amine and polyamine biosynthesis

Sub-pathway: S-adenosylmethioninamine from S-adenosyl-L-methionine
Step 1 of 1: S-adenosylmethionine decarboxylase proenzyme, gene speH (MMP1583), UniProt Q6LWX1, EC 4.1.1.50
  S-adenosyl-L-methionine + H(+) = S-adenosyl 3-(methylsulfanyl)propylamine + CO2 [RHEA:15981]
  Cofactors: pyruvate
  Function: Catalyzes the decarboxylation of S-adenosylmethionine to S-adenosylmethioninamine (dcAdoMet), the propylamine donor required for the synthesis of the polyamines spermine and spermidine from the diamine putrescine.
  Evidence for the pathway: by sequence model
